Benzo(a)pyrene (part 17 of 18)
Mus musculus, Comparative Toxicogenomics Database, MeSH D001564

- Benzo(a)pyrene results in decreased cell population proliferation, in Embryo, Mammalian, Stem Cells, Cells, Cultured (PMID 35678645)
- Benzo(a)pyrene results in increased cell population proliferation, in Fibroblasts, Cell Line, Transformed (PMID 28533128)
- Catechin inhibits the reaction [Benzo(a)pyrene results in increased cell population proliferation], in Fibroblasts, Cell Line, Transformed (PMID 28533128)
- cyanidin inhibits the reaction [Benzo(a)pyrene results in increased cell population proliferation], in Fibroblasts, Cell Line, Transformed (PMID 28533128)
- Quercetin inhibits the reaction [Benzo(a)pyrene results in increased cell population proliferation], in Fibroblasts, Cell Line, Transformed (PMID 28533128)
- Resveratrol inhibits the reaction [Benzo(a)pyrene results in increased cell population proliferation], in Fibroblasts, Cell Line, Transformed (PMID 28533128)
- Benzo(a)pyrene results in increased cellular lipid catabolic process, in Liver (PMID 25374376)
- caryophyllene inhibits the reaction [Benzo(a)pyrene results in increased cellular lipid catabolic process], in Liver (PMID 25374376)
- Acetylcysteine inhibits the reaction [Benzo(a)pyrene results in decreased cellular metabolic process], in Osteocytes, Cell Line (PMID 35777681)
- Aspirin inhibits the reaction [Benzo(a)pyrene results in decreased cellular metabolic process], in Hippocampus, Neurons, Cell Line, Transformed (PMID 37364758)
- [Benzo(a)pyrene co-treated with diphenyleneiodonium] results in decreased cellular metabolic process, in Skin, Cell Line, Tumor (PMID 34856342)
- Benzo(a)pyrene results in decreased cellular metabolic process, in Hepatocytes, Cell Line, Tumor (PMID 31830554)
- Benzo(a)pyrene results in decreased cellular metabolic process, in Osteocytes, Cell Line (PMID 35777681)
- Benzo(a)pyrene results in decreased cellular metabolic process, in Hippocampus, Neurons, Cell Line, Transformed (PMID 37364758)
- necrostatin-1 inhibits the reaction [Benzo(a)pyrene results in decreased cellular metabolic process], in Osteocytes, Cell Line (PMID 35777681)
- pyrazolanthrone inhibits the reaction [Benzo(a)pyrene results in decreased cellular metabolic process], in Osteocytes, Cell Line (PMID 35777681)
- 1-aminobenzotriazole inhibits the reaction [Benzo(a)pyrene results in increased cellular response to DNA damage stimulus], in Liver (PMID 28111842)
- [1-methylanthracene co-treated with fluoranthene] promotes the reaction [[Benzo(a)pyrene results in increased cellular response to DNA damage stimulus] which results in increased abundance of benzo(a)pyrene-DNA adduct], in Pulmonary Alveoli, Cell Line (PMID 29170806)
- AHR protein affects the reaction [Benzo(a)pyrene results in increased cellular response to DNA damage stimulus], in Liver, Cell Line, Tumor (PMID 28428138)
- [Aminophylline co-treated with Photosensitizing Agents] promotes the reaction [Benzo(a)pyrene results in increased cellular response to DNA damage stimulus], in Lung (PMID 30776357)
- ARNT protein affects the reaction [Benzo(a)pyrene results in increased cellular response to DNA damage stimulus], in Liver, Cell Line, Tumor (PMID 28428138)
- Benzo(a)pyrene results in increased cellular response to DNA damage stimulus, in Lung (PMID 28111842, 30776357)
- Benzo(a)pyrene results in increased cellular response to DNA damage stimulus, in Bone Marrow (PMID 27448386)
- Benzo(a)pyrene results in increased cellular response to DNA damage stimulus, in Liver (PMID 27448386, 28111842)
- Benzo(a)pyrene results in increased cellular response to DNA damage stimulus, in Brain (PMID 27448386)
- Benzo(a)pyrene results in increased cellular response to DNA damage stimulus, in Spermatozoa (PMID 27448386)
- Benzo(a)pyrene results in increased cellular response to DNA damage stimulus, in Embryo, Mammalian, Brain (PMID 27448386)
- Benzo(a)pyrene results in increased cellular response to DNA damage stimulus, in Liver, Cell Line, Tumor (PMID 28428138)
- Benzo(a)pyrene results in increased cellular response to DNA damage stimulus, in Hepatocytes, Cells, Cultured (PMID 28428138)
- Benzo(a)pyrene results in increased cellular response to DNA damage stimulus, in Cerebellum (PMID 27195522)
- Benzo(a)pyrene results in increased cellular response to DNA damage stimulus, in Pulmonary Alveoli, Cell Line (PMID 29170806)
- Benzo(a)pyrene results in increased cellular response to DNA damage stimulus, in Duodenum (PMID 34998820)
- Benzo(a)pyrene results in increased cellular response to DNA damage stimulus, in Colon (PMID 34998820)
- [Benzo(a)pyrene results in increased cellular response to DNA damage stimulus] which results in increased abundance of benzo(a)pyrene-DNA adduct, in Pulmonary Alveoli, Cell Line (PMID 29170806)
- [Benzo(a)pyrene results in increased cellular response to DNA damage stimulus] which results in increased abundance of benzo(a)pyrene-DNA adduct, in Duodenum (PMID 34998820)
- [Benzo(a)pyrene results in increased cellular response to DNA damage stimulus] which results in increased abundance of benzo(a)pyrene-DNA adduct, in Colon (PMID 34998820)
- Dextran Sulfate inhibits the reaction [[Benzo(a)pyrene results in increased cellular response to DNA damage stimulus] which results in increased abundance of benzo(a)pyrene-DNA adduct], in Colon (PMID 34998820)
- Dextran Sulfate promotes the reaction [[Benzo(a)pyrene results in increased cellular response to DNA damage stimulus] which results in increased abundance of benzo(a)pyrene-DNA adduct], in Duodenum (PMID 34998820)
- Masoprocol inhibits the reaction [POR protein affects the reaction [Benzo(a)pyrene results in increased cellular response to DNA damage stimulus]], in Liver (PMID 28111842)
- NR1I2 protein affects the reaction [Benzo(a)pyrene results in increased cellular response to DNA damage stimulus], in Hepatocytes, Cells, Cultured (PMID 28428138)
- NR1I2 protein affects the reaction [Pregnenolone Carbonitrile inhibits the reaction [Benzo(a)pyrene results in increased cellular response to DNA damage stimulus]], in Liver, Cell Line, Tumor (PMID 28428138)
- Phenolphthalein inhibits the reaction [POR protein affects the reaction [Benzo(a)pyrene results in increased cellular response to DNA damage stimulus]], in Liver (PMID 28111842)
- POR protein affects the reaction [Benzo(a)pyrene results in increased cellular response to DNA damage stimulus], in Lung (PMID 28111842)
- POR protein affects the reaction [Benzo(a)pyrene results in increased cellular response to DNA damage stimulus], in Liver (PMID 28111842)
- Pregnenolone Carbonitrile inhibits the reaction [Benzo(a)pyrene results in increased cellular response to DNA damage stimulus], in Liver, Cell Line, Tumor (PMID 28428138)
- Resveratrol inhibits the reaction [POR protein affects the reaction [Benzo(a)pyrene results in increased cellular response to DNA damage stimulus]], in Liver (PMID 28111842)
- [Benzo(a)pyrene results in increased positive regulation of protein catabolic process] which results in decreased chaperone-mediated protein complex assembly, in Myoblasts, Cell Line (PMID 35427736)
- [[Benzo(a)pyrene results in increased positive regulation of protein catabolic process] which results in decreased chaperone-mediated protein complex assembly] which results in increased negative regulation of p38MAPK cascade, in Myoblasts, Cell Line (PMID 35427736)
- benzyloxycarbonylleucyl-leucyl-leucine aldehyde inhibits the reaction [[Benzo(a)pyrene results in increased positive regulation of protein catabolic process] which results in decreased chaperone-mediated protein complex assembly], in Myoblasts, Cell Line (PMID 35427736)
- benzyloxycarbonylleucyl-leucyl-leucine aldehyde inhibits the reaction [[[Benzo(a)pyrene results in increased positive regulation of protein catabolic process] which results in decreased chaperone-mediated protein complex assembly] which results in increased negative regulation of p38MAPK cascade], in Myoblasts, Cell Line (PMID 35427736)
- Benzo(a)pyrene affects cholesterol metabolic process, in Spleen, T-Lymphocytes, Cytosol (PMID 30664314)
- Benzo(a)pyrene affects cholesterol metabolic process, in Spleen, T-Lymphocytes, Cell Nucleus (PMID 30664314)
- [Benzo(a)pyrene affects cholesterol metabolic process] which affects the abundance of Cholesterol, in Spleen, T-Lymphocytes, Cytosol (PMID 30664314)
- [Benzo(a)pyrene affects cholesterol metabolic process] which affects the abundance of Cholesterol, in Spleen, T-Lymphocytes, Cell Nucleus (PMID 30664314)
- Benzo(a)pyrene results in decreased cytochrome-c oxidase activity, in Pancreas, Mitochondria (PMID 30165701)
- Resveratrol inhibits the reaction [Benzo(a)pyrene results in decreased cytochrome-c oxidase activity], in Pancreas, Mitochondria (PMID 30165701)
- Benzo(a)pyrene results in decreased decidualization, in Uterus (PMID 39454710)
- Benzo(a)pyrene results in increased detection of oxidative stress, in Ovarian Follicle (PMID 23720242)
- Benzo(a)pyrene results in increased detection of oxidative stress, in Osteocytes, Cell Line (PMID 35777681)
- [Benzo(a)pyrene results in increased detection of oxidative stress] which results in increased abundance of Malondialdehyde, in Osteocytes, Cell Line (PMID 35777681)
- Benzo(a)pyrene results in increased DNA modification, in Lung (PMID 26377693)
- Benzo(a)pyrene results in increased DNA modification, in Hepatocytes, Cells, Cultured (PMID 30714215)
- Benzo(a)pyrene results in decreased embryo implantation, in Uterus (PMID 39454710)
- [Benzo(a)pyrene co-treated with Dietary Fats] affects estrogen biosynthetic process, in Serum (PMID 31730885)
- [[Benzo(a)pyrene co-treated with Dietary Fats] affects estrogen biosynthetic process] which results in decreased abundance of Estradiol, in Serum (PMID 31730885)
- Benzo(a)pyrene affects fatty acid beta-oxidation, in Liver (PMID 24107266)
- GCLM protein affects the reaction [Benzo(a)pyrene affects fatty acid beta-oxidation], in Liver (PMID 24107266)
- Benzo(a)pyrene affects fatty acid biosynthetic process, in Macrophages, Cell Line (PMID 27329536)
- [Benzo(a)pyrene co-treated with Lipopolysaccharides] affects fatty acid biosynthetic process, in Macrophages, Cell Line (PMID 27329536)
- Benzo(a)pyrene affects fatty acid metabolic process, in Plasma (PMID 32417428)
- Benzo(a)pyrene affects fatty acid metabolic process, in Serum (PMID 39111554)
- [Benzo(a)pyrene affects fatty acid metabolic process] which results in increased abundance of Fatty Acids, Nonesterified, in Plasma (PMID 32417428)
- [Benzo(a)pyrene affects fatty acid metabolic process] which results in increased abundance of Fatty Acids, Nonesterified, in Serum (PMID 39111554)
- Benzo(a)pyrene results in decreased fucosylation, in Lung, Stem Cells, Cells, Cultured (PMID 33429317)
- [Phytol co-treated with Benzo(a)pyrene] affects glucose homeostasis, in Serum (PMID 30520250)
- [[Phytol co-treated with Benzo(a)pyrene] affects glucose homeostasis] which results in decreased abundance of Blood Glucose, in Serum (PMID 30520250)
- Benzo(a)pyrene affects glutathione biosynthetic process (PMID 31702096)
- [Benzo(a)pyrene affects glutathione biosynthetic process] which results in decreased abundance of Glutathione (PMID 31702096)
- Benzo(a)pyrene results in decreased glutathione biosynthetic process, in Lung (PMID 18057710, 26546711)
- Benzo(a)pyrene results in decreased glutathione biosynthetic process, in Colon (PMID 31004597)
- gingerol inhibits the reaction [Benzo(a)pyrene results in decreased glutathione biosynthetic process], in Colon (PMID 31004597)
- hesperetin inhibits the reaction [Benzo(a)pyrene results in decreased glutathione biosynthetic process], in Lung (PMID 26546711)
- limonin inhibits the reaction [[Benzo(a)pyrene affects glutathione biosynthetic process] which results in decreased abundance of Glutathione] (PMID 31702096)
- Quercetin inhibits the reaction [Benzo(a)pyrene results in decreased glutathione biosynthetic process], in Lung (PMID 18057710)
- Benzo(a)pyrene results in decreased glutathione derivative biosynthetic process, in Lung (PMID 28032951)
- Plant Extracts inhibits the reaction [Benzo(a)pyrene results in decreased glutathione derivative biosynthetic process], in Lung (PMID 28032951)
- Benzo(a)pyrene affects glutathione metabolic process, in Lung (PMID 28032951, 29019276)
- Benzo(a)pyrene affects glutathione metabolic process, in Tissues (PMID 32061149)
- Benzo(a)pyrene affects glutathione metabolic process, in Skin, Cell Line, Tumor (PMID 34856342)
- Benzo(a)pyrene affects glutathione metabolic process, in Stomach (PMID 33663268)
- [Benzo(a)pyrene affects glutathione metabolic process] which results in decreased abundance of Glutathione, in Lung (PMID 28032951, 29019276)
- [Benzo(a)pyrene affects glutathione metabolic process] which results in decreased abundance of Glutathione, in Tissues (PMID 32061149)
- [Benzo(a)pyrene affects glutathione metabolic process] which results in decreased abundance of Glutathione, in Skin, Cell Line, Tumor (PMID 34856342)
- [Benzo(a)pyrene affects glutathione metabolic process] which results in decreased abundance of Glutathione, in Stomach (PMID 33663268)
- Benzo(a)pyrene inhibits the reaction [[Acetylcysteine affects glutathione metabolic process] which results in increased abundance of Glutathione], in Skin, Cell Line, Tumor (PMID 34856342)
- carvacrol inhibits the reaction [[Benzo(a)pyrene affects glutathione metabolic process] which results in decreased abundance of Glutathione], in Lung (PMID 29019276)
- Diosmin inhibits the reaction [[Benzo(a)pyrene affects glutathione metabolic process] which results in decreased abundance of Glutathione], in Tissues (PMID 32061149)
- galangin inhibits the reaction [[Benzo(a)pyrene affects glutathione metabolic process] which results in decreased abundance of Glutathione], in Stomach (PMID 33663268)
- Plant Extracts inhibits the reaction [Benzo(a)pyrene affects glutathione metabolic process], in Lung (PMID 28032951)
- Plant Extracts inhibits the reaction [[Benzo(a)pyrene affects glutathione metabolic process] which results in decreased abundance of Glutathione], in Lung (PMID 28032951)
- Benzo(a)pyrene results in decreased glutathione peroxidase activity, in Lung (PMID 18057710, 26546711, 29019276)
- Benzo(a)pyrene results in decreased glutathione peroxidase activity (PMID 31702096)
- Benzo(a)pyrene results in decreased glutathione peroxidase activity, in Stomach (PMID 33663268)
- carvacrol inhibits the reaction [Benzo(a)pyrene results in decreased glutathione peroxidase activity], in Lung (PMID 29019276)
- galangin inhibits the reaction [Benzo(a)pyrene results in decreased glutathione peroxidase activity], in Stomach (PMID 33663268)
- hesperetin inhibits the reaction [Benzo(a)pyrene results in decreased glutathione peroxidase activity], in Lung (PMID 26546711)
- limonin inhibits the reaction [Benzo(a)pyrene results in decreased glutathione peroxidase activity] (PMID 31702096)
- Quercetin inhibits the reaction [Benzo(a)pyrene results in decreased glutathione peroxidase activity], in Lung (PMID 18057710)
- Benzo(a)pyrene results in decreased glutathione transferase activity, in Lung (PMID 25632966, 26546711, 29019276)
- Benzo(a)pyrene results in decreased glutathione transferase activity, in Colon (PMID 31004597)
- Benzo(a)pyrene results in increased glutathione transferase activity, in Liver (PMID 25374376)
- [Benzo(a)pyrene results in increased positive regulation of transferase activity] which results in increased glutathione transferase activity, in Lung (PMID 30520250)
- carvacrol inhibits the reaction [Benzo(a)pyrene results in decreased glutathione transferase activity], in Lung (PMID 29019276)
- [caryophyllene co-treated with Benzo(a)pyrene] results in increased glutathione transferase activity, in Liver (PMID 25374376)
- [Curcumin co-treated with Resveratrol] inhibits the reaction [Benzo(a)pyrene results in decreased glutathione transferase activity], in Lung (PMID 25632966)
- gingerol inhibits the reaction [Benzo(a)pyrene results in decreased glutathione transferase activity], in Colon (PMID 31004597)
- hesperetin inhibits the reaction [Benzo(a)pyrene results in decreased glutathione transferase activity], in Lung (PMID 26546711)
- limonin inhibits the reaction [Benzo(a)pyrene results in decreased glutathione transferase activity] (PMID 31702096)
- Phytol inhibits the reaction [[Benzo(a)pyrene results in increased positive regulation of transferase activity] which results in increased glutathione transferase activity], in Lung (PMID 30520250)
- Benzo(a)pyrene results in decreased histone H3-K4 dimethylation, in Liver (PMID 26149760)
- [[sodium arsenite results in increased abundance of Arsenic] which co-treated with Benzo(a)pyrene] results in increased histone H3-K9 dimethylation, in Lung (PMID 32062438)
- Aspirin inhibits the reaction [Benzo(a)pyrene results in increased inflammatory response], in Hippocampus (PMID 37364758)
- Benzo(a)pyrene results in increased inflammatory response, in Lung (PMID 28681665, 32061149, 33393179)
- Benzo(a)pyrene results in increased inflammatory response, in Pulmonary Alveoli, Epithelium (PMID 29019276)
- Benzo(a)pyrene results in increased inflammatory response, in Hippocampus (PMID 37364758)
- carvacrol inhibits the reaction [Benzo(a)pyrene results in increased inflammatory response], in Pulmonary Alveoli, Epithelium (PMID 29019276)
- Diosmin inhibits the reaction [Benzo(a)pyrene results in increased inflammatory response], in Lung (PMID 32061149)
- pinocembrin inhibits the reaction [Benzo(a)pyrene results in increased inflammatory response], in Lung (PMID 33393179)
- [Quercetin co-treated with Curcumin] inhibits the reaction [Benzo(a)pyrene results in increased inflammatory response], in Lung (PMID 28681665)
- Benzo(a)pyrene results in increased lactate dehydrogenase activity, in Serum (PMID 18057710, 29019276, 31702096)
- Benzo(a)pyrene results in increased lactate dehydrogenase activity, in Lung (PMID 18057710)
- carvacrol inhibits the reaction [Benzo(a)pyrene results in increased lactate dehydrogenase activity], in Serum (PMID 29019276)
- limonin inhibits the reaction [Benzo(a)pyrene results in increased lactate dehydrogenase activity], in Serum (PMID 31702096)
- Quercetin inhibits the reaction [Benzo(a)pyrene results in increased lactate dehydrogenase activity], in Serum (PMID 18057710)
- Quercetin inhibits the reaction [Benzo(a)pyrene results in increased lactate dehydrogenase activity], in Lung (PMID 18057710)
- Benzo(a)pyrene results in decreased L-ascorbic acid biosynthetic process, in Lung (PMID 18057710, 26546711)
- hesperetin inhibits the reaction [Benzo(a)pyrene results in decreased L-ascorbic acid biosynthetic process], in Lung (PMID 26546711)
- Quercetin inhibits the reaction [Benzo(a)pyrene results in decreased L-ascorbic acid biosynthetic process], in Lung (PMID 18057710)
- Benzo(a)pyrene promotes the reaction [Dietary Fats results in increased L-aspartate:2-oxoglutarate aminotransferase activity], in Serum (PMID 31730885)
- Benzo(a)pyrene results in increased L-aspartate:2-oxoglutarate aminotransferase activity, in Serum (PMID 33393179)
- pinocembrin inhibits the reaction [Benzo(a)pyrene results in increased L-aspartate:2-oxoglutarate aminotransferase activity], in Serum (PMID 33393179)
- Benzo(a)pyrene inhibits the reaction [Dextran Sulfate results in increased leukocyte migration involved in inflammatory response], in Colon, Mucous Membrane (PMID 34998820)
- Benzo(a)pyrene results in increased leukocyte migration involved in inflammatory response, in Lung (PMID 37373040)
- [Aminophylline co-treated with Photosensitizing Agents] promotes the reaction [Benzo(a)pyrene results in increased lipid catabolic process], in Lung (PMID 30776357)
- Benzo(a)pyrene affects lipid catabolic process, in Tissues (PMID 32061149)
- Benzo(a)pyrene affects lipid catabolic process, in Lung (PMID 29019276)
- [Benzo(a)pyrene affects lipid catabolic process] which results in increased abundance of Malondialdehyde, in Tissues (PMID 32061149)
- [Benzo(a)pyrene affects lipid catabolic process] which results in increased abundance of Malondialdehyde, in Lung (PMID 29019276)
- Benzo(a)pyrene results in increased lipid catabolic process, in Lung (PMID 18057710, 25632966, 26546711)
- Benzo(a)pyrene results in increased lipid catabolic process, in Serum (PMID 18057710)
- Benzo(a)pyrene results in increased lipid catabolic process (PMID 31702096)
- [Benzo(a)pyrene results in increased lipid catabolic process] which results in increased abundance of Malondialdehyde (PMID 31702096)
- carvacrol inhibits the reaction [[Benzo(a)pyrene affects lipid catabolic process] which results in increased abundance of Malondialdehyde], in Lung (PMID 29019276)
- [Curcumin co-treated with Resveratrol] inhibits the reaction [Benzo(a)pyrene results in increased lipid catabolic process], in Lung (PMID 25632966)
- Diosmin inhibits the reaction [[Benzo(a)pyrene affects lipid catabolic process] which results in increased abundance of Malondialdehyde], in Tissues (PMID 32061149)
- hesperetin inhibits the reaction [Benzo(a)pyrene results in increased lipid catabolic process], in Lung (PMID 26546711)
- limonin inhibits the reaction [[Benzo(a)pyrene results in increased lipid catabolic process] which results in increased abundance of Malondialdehyde] (PMID 31702096)
- Quercetin inhibits the reaction [Benzo(a)pyrene results in increased lipid catabolic process], in Serum (PMID 18057710)
- Quercetin inhibits the reaction [Benzo(a)pyrene results in increased lipid catabolic process], in Lung (PMID 18057710)
- Benzo(a)pyrene results in decreased lipid droplet formation, in Embryo, Mammalian, Ovary, Oocytes, Lipid Droplets (PMID 35993611)
- Benzo(a)pyrene results in increased lipid droplet formation, in Liver (PMID 39111554)
- Benzo(a)pyrene results in increased lipid oxidation, in Lung (PMID 28032951, 30520250)
- Benzo(a)pyrene results in increased lipid oxidation, in Colon (PMID 31004597)
- Benzo(a)pyrene results in increased lipid oxidation, in Stomach (PMID 33663268)
- Benzo(a)pyrene results in increased lipid oxidation, in Liver (PMID 39111554)
- [Benzo(a)pyrene results in increased lipid oxidation] which results in increased abundance of Lipid Peroxides, in Lung (PMID 30520250)
- [Benzo(a)pyrene results in increased lipid oxidation] which results in increased abundance of Lipid Peroxides, in Stomach (PMID 33663268)
- [Benzo(a)pyrene results in increased lipid oxidation] which results in increased abundance of Malondialdehyde, in Lung (PMID 28032951)
- [Benzo(a)pyrene results in increased lipid oxidation] which results in increased abundance of Malondialdehyde, in Liver (PMID 39111554)
- [Benzo(a)pyrene results in increased lipid oxidation] which results in increased abundance of Thiobarbituric Acid Reactive Substances, in Stomach (PMID 33663268)
- galangin inhibits the reaction [[Benzo(a)pyrene results in increased lipid oxidation] which results in increased abundance of Lipid Peroxides], in Stomach (PMID 33663268)
- galangin inhibits the reaction [[Benzo(a)pyrene results in increased lipid oxidation] which results in increased abundance of Thiobarbituric Acid Reactive Substances], in Stomach (PMID 33663268)
- gingerol inhibits the reaction [Benzo(a)pyrene results in increased lipid oxidation], in Colon (PMID 31004597)
- Phytol inhibits the reaction [Benzo(a)pyrene results in increased lipid oxidation], in Lung (PMID 30520250)
- Phytol inhibits the reaction [[Benzo(a)pyrene results in increased lipid oxidation] which results in increased abundance of Lipid Peroxides], in Lung (PMID 30520250)
- Plant Extracts inhibits the reaction [Benzo(a)pyrene results in increased lipid oxidation], in Lung (PMID 28032951)
- Plant Extracts inhibits the reaction [[Benzo(a)pyrene results in increased lipid oxidation] which results in increased abundance of Malondialdehyde], in Lung (PMID 28032951)
- [Acetylcysteine co-treated with Benzo(a)pyrene] affects melanin metabolic process, in Skin, Cell Line, Tumor (PMID 34856342)
- [[Acetylcysteine co-treated with Benzo(a)pyrene] affects melanin metabolic process] which results in increased abundance of Melanins, in Skin, Cell Line, Tumor (PMID 34856342)
- Benzo(a)pyrene affects melanin metabolic process, in Skin, Cell Line, Tumor (PMID 34856342)
- [Benzo(a)pyrene affects melanin metabolic process] which results in increased abundance of Melanins, in Skin, Cell Line, Tumor (PMID 34856342)
- [Benzo(a)pyrene binds to AHR protein] which results in increased membrane lipid catabolic process, in Hepatocytes, Cell Line, Tumor (PMID 15621696)
- Benzo(a)pyrene results in increased membrane lipid catabolic process, in Embryo, Mammalian, Ovary (PMID 35993611)
- Benzo(a)pyrene results in increased membrane lipid catabolic process, in Lung (PMID 35920545, 36193556)
- Benzo(a)pyrene results in increased membrane lipid catabolic process, in Liver (PMID 36193556)
- Diosmin inhibits the reaction [Benzo(a)pyrene results in increased membrane lipid catabolic process], in Lung (PMID 35920545)
- thymoquinone inhibits the reaction [Benzo(a)pyrene results in increased membrane lipid catabolic process], in Lung (PMID 36193556)
- thymoquinone inhibits the reaction [Benzo(a)pyrene results in increased membrane lipid catabolic process], in Liver (PMID 36193556)
- Aspirin inhibits the reaction [Benzo(a)pyrene results in decreased memory] (PMID 34979192)
- Benzo(a)pyrene results in decreased memory (PMID 34979192)
- [Benzo(a)pyrene co-treated with 4-(N-methyl-N-nitrosamino)-1-(3-pyridyl)-1-butanone] affects metabolic process, in Feces (PMID 33939976)
- [[Benzo(a)pyrene co-treated with 4-(N-methyl-N-nitrosamino)-1-(3-pyridyl)-1-butanone] affects metabolic process] which affects the abundance of alpha-Linolenic Acid, in Feces (PMID 33939976)
- [[Benzo(a)pyrene co-treated with 4-(N-methyl-N-nitrosamino)-1-(3-pyridyl)-1-butanone] affects metabolic process] which affects the abundance of Androstenedione, in Feces (PMID 33939976)
- [[Benzo(a)pyrene co-treated with 4-(N-methyl-N-nitrosamino)-1-(3-pyridyl)-1-butanone] affects metabolic process] which affects the abundance of arachidic acid, in Feces (PMID 33939976)
- [[Benzo(a)pyrene co-treated with 4-(N-methyl-N-nitrosamino)-1-(3-pyridyl)-1-butanone] affects metabolic process] which affects the abundance of Arginine, in Feces (PMID 33939976)
- [[Benzo(a)pyrene co-treated with 4-(N-methyl-N-nitrosamino)-1-(3-pyridyl)-1-butanone] affects metabolic process] which affects the abundance of Bilirubin, in Feces (PMID 33939976)
- [[Benzo(a)pyrene co-treated with 4-(N-methyl-N-nitrosamino)-1-(3-pyridyl)-1-butanone] affects metabolic process] which affects the abundance of Chenodeoxycholic Acid, in Feces (PMID 33939976)
- [[Benzo(a)pyrene co-treated with 4-(N-methyl-N-nitrosamino)-1-(3-pyridyl)-1-butanone] affects metabolic process] which affects the abundance of Cholic Acid, in Feces (PMID 33939976)
- [[Benzo(a)pyrene co-treated with 4-(N-methyl-N-nitrosamino)-1-(3-pyridyl)-1-butanone] affects metabolic process] which affects the abundance of Corticosterone, in Feces (PMID 33939976)
- [[Benzo(a)pyrene co-treated with 4-(N-methyl-N-nitrosamino)-1-(3-pyridyl)-1-butanone] affects metabolic process] which affects the abundance of Estradiol, in Feces (PMID 33939976)
- [[Benzo(a)pyrene co-treated with 4-(N-methyl-N-nitrosamino)-1-(3-pyridyl)-1-butanone] affects metabolic process] which affects the abundance of Glycocholic Acid, in Feces (PMID 33939976)
- [[Benzo(a)pyrene co-treated with 4-(N-methyl-N-nitrosamino)-1-(3-pyridyl)-1-butanone] affects metabolic process] which affects the abundance of Guanine, in Feces (PMID 33939976)
- [[Benzo(a)pyrene co-treated with 4-(N-methyl-N-nitrosamino)-1-(3-pyridyl)-1-butanone] affects metabolic process] which affects the abundance of hippuric acid, in Feces (PMID 33939976)
- [[Benzo(a)pyrene co-treated with 4-(N-methyl-N-nitrosamino)-1-(3-pyridyl)-1-butanone] affects metabolic process] which affects the abundance of Histidine, in Feces (PMID 33939976)
- [[Benzo(a)pyrene co-treated with 4-(N-methyl-N-nitrosamino)-1-(3-pyridyl)-1-butanone] affects metabolic process] which affects the abundance of Hydrocortisone, in Feces (PMID 33939976)
- [[Benzo(a)pyrene co-treated with 4-(N-methyl-N-nitrosamino)-1-(3-pyridyl)-1-butanone] affects metabolic process] which affects the abundance of Inosine, in Feces (PMID 33939976)
- [[Benzo(a)pyrene co-treated with 4-(N-methyl-N-nitrosamino)-1-(3-pyridyl)-1-butanone] affects metabolic process] which affects the abundance of Linoleic Acid, in Feces (PMID 33939976)
- [[Benzo(a)pyrene co-treated with 4-(N-methyl-N-nitrosamino)-1-(3-pyridyl)-1-butanone] affects metabolic process] which affects the abundance of Phosphorylcholine, in Feces (PMID 33939976)
- [[Benzo(a)pyrene co-treated with 4-(N-methyl-N-nitrosamino)-1-(3-pyridyl)-1-butanone] affects metabolic process] which affects the abundance of Pregnanolone, in Feces (PMID 33939976)
